Polymyxin B
Rattus norvegicus, Comparative Toxicogenomics Database, MeSH D011112

Interactions in context:
- Polymyxin B inhibits the reaction [Trinitrobenzenesulfonic Acid results in decreased activity of and results in decreased expression of CYP2C11 protein] (PMID 18079364)
- Polymyxin B inhibits the reaction [Trinitrobenzenesulfonic Acid results in decreased activity of and results in decreased expression of CYP3A2 protein] (PMID 18079364)
- Polymyxin B inhibits the reaction [Particulate Matter results in increased expression of IL6] (PMID 8886760)
- Polymyxin B inhibits the reaction [Indomethacin results in increased activity of NOS2 protein] (PMID 12568917)
- Polymyxin B inhibits the reaction [Particulate Matter results in increased expression of TNF] (PMID 8886760)
